Pathway figure: Illustration of the anthraquinone biosynthesis pathway in R
Paper: Dynamic analysis of growth characteristics, secondary metabolites accumulation, and an in-depth understanding of anthraquinones biosynthesis in Rubia cordifolia Linn. Conglong Lian, et al. Front Plant Sci. 2024;15(NA). PMC11747278, F6

Caption: Illustration of the anthraquinone biosynthesis pathway in R. cordifolia
